Capuani2015 - Human Core Catabolic Network (BioModels MODEL1506170000): Pyrimidine Biosynthesis
Organism: Homo sapiens
1 reaction.

reaction | equation | compartment | EC | gene rule | PMID
ARGININE_PRODUCTION: Arginine production from glutammate and aspartate | L-Glutamate + L-Glutamine + L-Aspartate + 5 ATP + 3 H2O + CO2 + NADPH → L-Arginine + Fumarate + 2-Oxoglutarate + 5 ADP + 5 Phosphate + 5 H+ + NADP+ | model | - | - | -